The Mitochondrial Inner Membrane K+/H+ and Ca2+/H+ Exchanger (LetM1) Family (TC 2.A.97)
============================================================

Transporter Classification Database family. Class 2: Electrochemical Potential-driven Transporters; subclass 2.A: Porters (uniporters, symporters, antiporters).

Mitochondria are integral components of cellular calcium (Ca2+) signaling. Calcium stimulates mitochondrial adenosine 5''-triphosphate production, but can also initiate apoptosis. In turn, cytoplasmic Ca2+ concentrations are regulated by mitochondria. Leucine zipper EF hand-containing transmembrane protein 1 (LetM1) and uncoupling proteins 2 and 3 (UCP2/3) contribute to two distinct mitochondrial Ca2+ uptake pathways (Waldeck-Weiermair et al., 2011). Lin and Stathopulos 2019 presented an overview of the current understanding of LETM1 structure, mechanism and function. It is required for mitochondrial homeostasis and cellular viability (Li et al. 2019). The LetM1 family has also been designated the SLC55 family (Gyimesi and Hediger 2020). Elevated levels of LetM1 drives mitochondrial dysfunction and cardiomyocyte stress-mediated apoptosis in cultured cardiomyocytes (Deshpande et al. 2025).

LetM1 is a large human protein of 739 aas with 1 TMS. It is implicated in the Wolf-Hirschhorn Syndrome. Homologues are found in plants and fungi. These proteins in yeast and humans are in the inner mitochondrial membrane and are complementary. The human protein corrects the yeast defect. Deletion of the yeast protein yields defective, swollen mitochondria with increased cation (K+) contents and low Δψ. The primary defect may be in the mitochondrial K+/H+ exchange activity. These proteins therefore function both in K+ homeostasis and organelle volume control (Nowikovsky et al., 2004).

Jiang et al. (2009) searched for genes that regulate mitochondrial Ca2+ and H+ concentrations using a genome-wide Drosophila RNA interference (RNAi) screen. The mammalian homolog of one Drosophila gene identified in the screen, LetM1, was found to specifically mediate coupled Ca2+/H+ exchange. RNAi knockdown, overexpression, and liposome reconstitution of the purified LetM1 protein demonstrate that LetM1 is a mitochondrial Ca2+/H+ antiporter (Jiang et al., 2009). This system is discussed by Santo-Domingo and Demaurex (2010)

Leucine zipper-EF-hand containing transmembrane protein 1 (LetM1), one of the genes deleted in Wolf-Hirschhorn syndrome, encodes a putative mitochondrial Ca2+/H+ antiporter. Cellular Letm1 knockdown reduced Ca2+mito uptake, H+mito extrusion and impaired mitochondrial ATP generation capacity. Homozygous deletion of LetM1 in mice resulted in embryonic lethality before day 6.5 of embryogenesis and ~50% of the heterozygotes died before day 13.5 of embryogenesis (Jiang et al. 2013). The surviving heterozygous mice exhibited altered glucose metabolism, impaired control of brain ATP levels, and increased seizure activity. Thus, loss of LetM1 contributes to the pathology of Wolf-Hirschhorn syndrome in humans and may contribute to seizure phenotypes by reducing glucose oxidation.

Purified, and reconstituted human LetM1 exhibits apparent affinities of cations in the order Ca2+ = Mn2+ > Gd3+ = La3+ > Sr2+ >> Ba2+, Mg2+, K+, Na+. Kinetic analyses suggested a LetM1 turnover rate of 2 Ca2+/s and a Km of ~ 25 microM. LetM1 mediates electroneutral 1 Ca2+/2 H+ antiport. LetM1 is insensitive to ruthenium red, an inhibitor of the mitochondrial calcium uniporter, and CGP-37157, an inhibitor of the mitochondrial Na+/Ca2+exchanger. Functional properties of LetM1 are similar to those of the H+-dependent Ca2+ transport mechanism identified in intact mitochondria (Tsai et al. 2013).